# Dolichyl phosphate
KEGG compound C00110
Also called: Dolichol phosphate

Properties
* Formula: C20H37O4P(C5H8)n

Reactions
* Dolichyl phosphate + H2O <=> Dolichol + Orthophosphate (R01003, EC 3.1.3.51)
* Dolichyl diphosphate + H2O <=> Dolichyl phosphate + Orthophosphate (R01004, EC 3.6.1.43)
* UDP-glucose + Dolichyl phosphate <=> UDP + Dolichyl beta-D-glucosyl phosphate (R01005, EC 2.4.1.117)
* Dolichyl beta-D-glucosyl phosphate + H2O <=> Dolichyl phosphate + D-Glucose (R01006, EC 3.1.4.48)
* UDP-N-acetyl-alpha-D-glucosamine + Dolichyl phosphate <=> UMP + N-Acetyl-D-glucosaminyldiphosphodolichol (R01007, EC 2.7.8.15)
* GDP-mannose + Dolichyl phosphate <=> GDP + Dolichyl phosphate D-mannose (R01009, EC 2.4.1.83)
* CTP + Dolichol <=> CDP + Dolichyl phosphate (R01018, EC 2.7.1.108)
* Dolichyl phosphate D-mannose + H2O <=> Dolichyl phosphate + D-Mannose (R01328, EC 3.1.4.49)
* UDP-D-xylose + Dolichyl phosphate <=> UDP + Dolichyl D-xylosyl phosphate (R01472, EC 2.4.2.32)
* Dolichyl diphosphate + Polyphosphate <=> Dolichyl phosphate + Polyphosphate (R02186, EC 2.7.4.20)
* Dolichyl D-xylosyl phosphate + [Protein]-L-serine <=> Dolichyl phosphate + D-Xylosylprotein (R03356, EC 2.4.2.33)
* Dolichyl phosphate D-mannose + [Protein]-L-serine <=> Dolichyl phosphate + 3-O-(alpha-D-Mannosyl)-L-serinyl-[protein] (R04072, EC 2.4.1.109)
* Dolichyl diphosphooligosaccharide + H2O <=> Oligosaccharide phosphate + Dolichyl phosphate (R04272, EC 3.6.1.44)
* UDP-N-acetyl-alpha-D-glucosamine + Dolichyl phosphate <=> UMP + N-Acetyl-D-glucosaminyldiphosphodolichol (R05969, EC 2.7.8.15)
* Dolichyl phosphate D-mannose + [Protein]-L-threonine <=> Dolichyl phosphate + 3-O-(alpha-D-Mannosyl)-L-threonyl-[protein] (R11399, EC 2.4.1.109)

Pathways
* N-Glycan biosynthesis (map00510)
* Metabolic pathways (map01100)

Modules
* N-glycan precursor biosynthesis (M00055)

Networks
* N-Glycan biosynthesis (nt06015)

Classification
* Lipids > PR  Prenol lipids > PR03 Polyprenols > PR0308 Dolichol monophosphates

Comment
* Generic compound in reaction hierarchy
* Same as: G10622

Cross-references
* PubChem: 3410
* LIPIDMAPS: LMPR03080015
